An enzyme

[Reaction]
  Endohydrolysis of RNA in RNA/DNA hybrids. Three different cleavage modes 1. sequence-specific internal cleavage of RNA [1-4]. Human immunodeficiency virus type 1 and Moloney murine leukemia virus enzymes prefer to cleave the RNA strand one nucleotide away from the RNA-DNA junction [5] 2. RNA 5'-end directed cleavage 13-19 nucleotides from the RNA end [6,7] 3. DNA 3'-end directed cleavage 15-20 nucleotides away from the primer terminus [8-10].

The enzyme described above: retroviral ribonuclease H
EC 3.1.26.13
Class: Hydrolases > Acting on ester bonds > Endoribonucleases producing 5'-phosphomonoesters
Also called: RT/RNase H; retroviral reverse transcriptase RNaseH (gene name); HIV RNase H

[Comment]
  Retroviral reverse transcriptase is a multifunctional enzyme responsible for viral replication. To perform this task the enzyme combines two distinct activities. The polymerase domain (EC 2.7.7.49, RNA-directed DNA polymerase) occupies the N-terminal two-thirds of the reverse transcriptase whereas the ribonuclease H domain comprises the C-terminal remaining one-third [13,14]. The RNase H domains of Moloney murine leukemia virus and Human immunodeficiency virus display two metal binding sites [15-17]

[Orthologs]
  HIV-1 reverse transcriptase / ribonuclease H (RT, K24802)

[History]
  EC 3.1.26.13 created 2009

[References]
  Schultz SJ et al. Recognition of internal cleavage sites by retroviral RNases H. J Mol Biol 344:635-52 (2004) PMID:15533434
  Sarafianos SG et al. Crystal structure of HIV-1 reverse transcriptase in complex with a polypurine tract RNA:DNA. EMBO J 20:1449-61 (2001) PMID:11250910
  Rausch JW et al. Altering the RNase H primer grip of human immunodeficiency virus reverse transcriptase modifies cleavage specificity. Biochemistry 41:4856-65 (2002) PMID:11939780
  Brehm JH et al. Mechanism by which a glutamine to leucine substitution at residue 509 in the ribonuclease H domain of HIV-1 reverse transcriptase confers zidovudine resistance. Biochemistry 47:14020-7 (2008) PMID:19067547
  Schultz SJ et al. Analysis of plus-strand primer selection, removal, and reutilization by retroviral reverse transcriptases. J Biol Chem 275:32299-309 (2000) PMID:10913435
  DeStefano JJ et al. Determinants of the RNase H cleavage specificity of human immunodeficiency virus  reverse transcriptase. Nucleic Acids Res 21:4330-8 (1993) PMID:7692401
  Kati WM et al. Mechanism and fidelity of HIV reverse transcriptase. J Biol Chem 267:25988-97 (1992) PMID:1281479
  Palaniappan C et al. Helix structure and ends of RNA/DNA hybrids direct the cleavage specificity of HIV-1 reverse transcriptase RNase H. J Biol Chem 271:2063-70 (1996) PMID:8567660
  Fu TB and Taylor J. When retroviral reverse transcriptases reach the end of their RNA templates. J Virol 66:4271-8 (1992) PMID:1376369
  Beilhartz GL et al. HIV-1 reverse transcriptase can simultaneously engage its DNA/RNA substrate at both DNA polymerase and RNase H active sites: implications for RNase H inhibition. J Mol Biol 388:462-74 (2009) PMID:19289131
  Huang H et al. Structure of a covalently trapped catalytic complex of HIV-1 reverse transcriptase: implications for drug resistance. Science 282:1669-75 (1998) PMID:9831551
  Krug MS and Berger SL. Ribonuclease H activities associated with viral reverse transcriptases are endonucleases. Proc Natl Acad Sci U S A 86:3539-43 (1989) PMID:2471188
  Champoux JJ and Schultz SJ. Ribonuclease H: properties, substrate specificity and roles in retroviral reverse transcription. FEBS J 276:1506-16 (2009) PMID:19228195
  Schultz SJ and Champoux JJ. RNase H activity: structure, specificity, and function in reverse transcription. Virus Res 134:86-103 (2008) PMID:18261820
  Goedken ER and Marqusee S. Metal binding and activation of the ribonuclease H domain from moloney murine leukemia virus. Protein Eng 12:975-80 (1999) PMID:10585503
  Davies JF 2nd et al. Crystal structure of the ribonuclease H domain of HIV-1 reverse transcriptase. Science 252:88-95 (1991) PMID:1707186
  Pari K et al. Solution structure of the RNase H domain of the HIV-1 reverse transcriptase in the presence of magnesium. Biochemistry 42:639-50 (2003) PMID:12534276
